MNXR205552: reaction in the MetaNetX namespace

Reaction: (6R)-10-formyltetrahydrofolate + L-Methionyl-tRNA(Met) = (6S)-5,6,7,8-tetrahydrofolate + N-Formylmethionyl-tRNA
Mass and charge balanced.
Compounds:
- (6R)-10-formyltetrahydrofolate (MNXM1102376; chebi:195366), C20H21N7O7, charge -2, SMILES NC1=NC2=C(N[C@@H](CN(C=O)C3=CC=C(C(=O)N[C@@H](CCC(=O)[O-])C(=O)[O-])C=C3)CN2)C(=O)N1
- L-Methionyl-tRNA(Met) (MNXM1563798; vmhM:M02408), C25H38N6O17P2S*2, charge 0, SMILES [*][C@@H]1O[C@H](CO)[C@@H](OP(=O)(O)OC[C@H]2O[C@@H]([*])[C@H](O)[C@@H]2OP(=O)(O)OC[C@H]2O[C@@H](N3C=NC4=C3N=CN=C4N)[C@H](OC(=O)[C@@H](N)CCSC)[C@@H]2O)[C@H]1O
- (6S)-5,6,7,8-tetrahydrofolate (MNXM1103936; chebi:57453), C19H21N7O6, charge -2, SMILES NC1=NC2=C(N[C@@H](CNC3=CC=C(C(=O)N[C@@H](CCC(=O)[O-])C(=O)[O-])C=C3)CN2)C(=O)N1
- N-Formylmethionyl-tRNA (MNXM1563813; vmhM:M02576), C26H38N6O18P2S*2, charge 0, SMILES [*][C@@H]1O[C@H](CO)[C@@H](OP(=O)(O)OC[C@H]2O[C@@H]([*])[C@H](O)[C@@H]2OP(=O)(O)OC[C@H]2O[C@@H](N3C=NC4=C3N=CN=C4N)[C@H](OC(=O)[C@H](CCSC)NC=O)[C@@H]2O)[C@H]1O

The same reaction in each source database:
- VMH HMR_5144: 10-Formyltetrahydrofolate + L-Methionyl-tRNA(Met) => 5,6,7,8-Tetrahydrofolate + N-Formylmethionyl-tRNA
